Inferring hidden causal relations between cancer and normal networks
Inferring hidden causal relations between pathway members using reduced Google matrix of directed biological networks. José Lages, et al. PLoS One. 2018;13(1):e0190812. PMC5784915, F6

A) Direct connections representing activator and inhibitor regulations are shown as red and green arrows correspondingly. Magenta color arrows shows the inferred indirect interactions which are common between the “normal” and “cancer” networks. Light blue color arrows represent those indirect interactions which are inferred only in the “cancer” network. Line width of the arrows representing the indirect interactions, is proportional to their Gqr score. Here only 10 top scored indirect connections present in both “normal” and “cancer” networks and 10 top “emergent in cancer” connections are shown. The color of protein nodes reflects the relative change in their local PageRanks in “cancer” vs “normal” networks. Red color means that the protein become better ranked in PageRank in the “cancer” network, and the green color means the opposite. The size of the node is proportional to the value of the PageRank in the SIGNOR network. B) Hidden cascade of indirect regulations connecting BCL2 and BCL2L1 proteins with CASP3. The proteins shown with grey labels are those which are not present in the definition of AKT-mTOR pathway. C) Cascade of hidden interactions emerging in the “cancer” network and not present in “normal” network.

Text mining of the figure suggests these Homo sapiens genes: MAPK1, DUSP6, PRKDC, DAPK1, AKT2, MAPK3, PRDX1, RBX1, YWHAG, RPS6KA3, STK11, FBXW11, BCL2, PRKAG1, BECN1, USP1, GSK3B, MAP3K7, CAMKK2, PRKAA1, PRKAA2, YWHAB, CASP3, DUSP16, RHEB, FKBP8, YWHAZ, PRKAB1, MTOR, AKT1, RPTOR, RICTOR, BTRC, RPS6KB2, PDCD4, EIF4B, BCL2L1, BAD, CYCS, HTRA2, RPS6KA2, RPS6KA1, MAPK6, BNIP3, HSP90AA1
